# AASDHPPT, aminoadipate-semialdehyde dehydrogenase-phosphopantetheinyl transferase (Homo sapiens)

Lipid-related gene in the LIPID MAPS Proteome Database (LMP002249). Gene ID 60496. UniProt Q9NRN7.

Synonyms: AASD-PPT; LYS2; LYS5
Alternate names: L-aminoadipate-semialdehyde dehydrogenase-phosphopantetheinyl transferase; LYS5 ortholog', "4'-phosphopantetheinyl transferase;,alpha-aminoadipic semialdehyde dehydrogenase-phosphopantetheinyl transferase
Map Location: 11q22
EC Number: 2.7.8.-
Summary: The protein encoded by this gene is similar to Saccharomyces cerevisiae LYS5, which is required for the activation of the alpha-aminoadipate dehydrogenase in the biosynthetic pathway of lysine. Yeast alpha-aminoadipate dehydrogenase converts alpha-biosynthetic-aminoadipate semialdehyde to alpha-aminoadipate. It has been suggested that defects in the human gene result in pipecolic acidemia. [provided by RefSeq, Jul 2008]
Biophysicochemical Properties: Kinetic parameters: KM=0.44 mM for magnesium ; KM=0.025 mM for coenzyme A ;
Catalytic Activity: CoA-[4'-phosphopantetheine] + apo-[acyl- carrier-protein] = adenosine 3',5'-bisphosphate + holo-[acyl- carrier-protein].
Cofactor: Name=Mg(2+); Xref=ChEBI
Function: Catalyzes the post-translational modification of target proteins by phosphopantetheine. Can transfer the 4'- phosphopantetheine moiety from coenzyme A to a serine residue of a broad range of acceptors, such as the acyl carrier domain of FASN. {ECO
Similarity: Belongs to the P-Pant transferase superfamily. AcpS family.
Subcellular Location: Cytoplasm .
Subunit: Monomer. Interacts with FASN.
Tissue Specificity: Detected in heart, skeletal muscle, placenta, testis, brain, pancreas, liver and kidney.
KEGG pathways: Pantothenate and CoA biosynthesis
Reactome pathways: Defective BTD causes biotidinase deficiency; Metabolism of water-soluble vitamins and cofactors; Vitamin B5 (pantothenate) metabolism
GO function: holo-[acyl-carrier-protein] synthase activity (IDA); magnesium ion binding (IDA)
GO process: macromolecule biosynthetic process (IEA); pantothenate metabolic process (TAS); small molecule metabolic process (TAS); vitamin metabolic process (TAS); water-soluble vitamin metabolic process (TAS)
GO component: cytosol (TAS); extracellular vesicular exosome (IDA)
Domains: 4'-phosphopantetheinyl transferase superfamily